Reaction: Galactomannan(n=4 repeat units mannose, alpha-1,4 man) [side 1] + H(+) [side 1] + ADP [side 1] + phosphate [side 1] = Galactomannan(n=4 repeat units mannose, alpha-1,4 man) [side 2] + ATP [side 1] + H2O [side 1]
Mass and charge balanced. Transport between compartments.
Compounds:
- Galactomannan(n=4 repeat units mannose, alpha-1,4 man) (MNXM146567; biggM:galman4)
- H(+) (MNXM1; mnx:PROTON), H, charge 1, SMILES [H+]
- ADP (MNXM40333; chebi:456216), C10H12N5O10P2, charge -3, SMILES NC1=NC=NC2=C1N=CN2[C@@H]1O[C@H](COP(=O)([O-])OP(=O)([O-])[O-])[C@@H](O)[C@H]1O
- phosphate (MNXM9; chebi:43474), HO4P, charge -2, SMILES [H]OP(=O)([O-])[O-]
- ATP (MNXM3; chebi:30616), C10H12N5O13P3, charge -4, SMILES NC1=NC=NC2=C1N=CN2[C@@H]1O[C@H](COP(=O)([O-])OP(=O)([O-])OP(=O)([O-])[O-])[C@@H](O)[C@H]1O
- H2O (WATER; mnx:WATER), H2O, charge 0, SMILES [H]O[H]

The same reaction in each source database:
- BiGG: ADP C10H12N5O10P2 [cytosol] + H+ [cytosol] + Phosphate [cytosol] + Galactomannan(n=4 repeat units mannose, alpha-1,4 man) [cytosol] = ATP C10H12N5O13P3 [cytosol] + H2O H2O [cytosol] + Galactomannan(n=4 repeat units mannose, alpha-1,4 man) [extracellular]

Names: Galactomannan transport via ABC system

Source identifiers: BiGG GALMAN4abc
MetaNetX MNXR99989
